Caption: ROS-mediated inhibition of aconitase may truncate the TCA cycle in diabetic sural nerve, sciatic nerve and DRG (bold arrows). This would result in the observed maintenance of succinate, fumarate, and malate levels in the face of decreased citrate and isocitrate. Reduced glycolytic intermediates feeding into the TCA cycle in sural nerve and sciatic nerve may contribute to the observed decreases in citrate and isocitrate and be interpreted as a glucose-deficient state. Activation of the α-KG-utilizing truncated TCA cycle pathway in the sural and sciatic nerves, would further contribute to ROS production, and to the greater oxidative stress observed in diabetic sciatic nerve than DRG. α-KGDH, alpha-ketoglutarate dehydrogenase; DRG, dorsal root ganglia; TCA, tricarboxylic acid; ROS, reactive oxygen species.
Paper: Decreased glycolytic and tricarboxylic acid cycle intermediates coincide with peripheral nervous system oxidative stress in a murine model of type 2 diabetes. Lucy M. Hinder, et al. J Endocrinol. ;216(1):1-11. PMC3665007, F3
Pathway figure: Decreased glycolytic and tricarboxylic acid cycle intermediates coincide with peripheral nervous system oxidative stress in a murine model of type 2 diabetes
